palmitoleate biosynthesis II (plants and bacteria)

Organisms with evidence: Arabidopsis thaliana col, Asclepias syriaca, Psychrobacter urativorans
Source: MetaCyc

Reaction steps:
1. a palmitoyl-[acp] + 2 reduced ferredoxin [iron-sulfur] cluster + oxygen + 2 H+ => a palmitoleoyl-[acp] + 2 oxidized ferredoxin [iron-sulfur] cluster + 2 H2O (EC 1.14.19.2; RXN-8389)
   enzyme: stearoyl-[acp] 9-desaturase [Persea americana], encoded by FAB2 (Q9SEK6); cofactors: binuclear non-heme iron cluster; activated by catalase
   enzyme: palmitoyl-[acyl-carrier-protein] 9-desaturase [Psychrobacter urativorans], encoded by fad9 (A6N7G2)
   enzyme: palmitoyl-[acyl-carrier-protein] 9-desaturase [Asclepias syriaca], encoded by U60277 (P92933); located in plastid
2. a palmitoleoyl-[acp] + H2O => palmitoleate + a soluble [acyl-carrier protein] + H+ (EC 3.1.2.14; RXN-9550)
   enzyme: palmitoleoyl-[acp] thioesterase [Escherichia coli], encoded by tesA (b0494); located in periplasm (sensu Gram-negative Bacteria)
   enzyme: palmitoleoyl-[acp] thioesterase [Arabidopsis thaliana], encoded by FatB (At1g08510); located in plastid

Genes (5): FAB2, fad9, U60277, tesA, FatB

Identifier: PWY-5366
Synonyms: palmitoleic acid biosynthesis
Pathway class: Palmitoleate Biosynthesis
Linked pathways: a palmitoyl-[acp] -> palmitate biosynthesis II (type II fatty acid synthase)
Expected taxonomic range: Eukaryota; Bacteria
References: PMID 9154992, 8294460, 11170264, 16689682, 7548115, 14321753, 6030882, 10937442, 8861937, 17385315, 12055292, 12208502, 16443825, 7929259, 2674136

Summary:
Palmitoleate (16:1Δ9) is a common unsaturated fatty acid, found in bacteria, fungi [PMID 8294460], plants [PMID 7548115] and animals [PMID 14321753, 6030882]. It comprises from 10% to 65% of the seed oil of several plants.

Palmitoleate can be formed directly from the saturated fatty acid palmitate by the action of Δ9 desaturase enzymes. Such enzymes have been reported from cyanobacteria [PMID 7929259, 10937442, 16689682, 17385315], fungi [PMID 2674136, 12055292], higher plants [PMID 12208502, 8861937], fish [PMID 11170264] and mammals [PMID 16443825].

Desaturase enzyme do not operate on a free acid substrate. Three types of desaturases are known, that act on acyl-CoA, acyl-[acp], and acyl-lipid conjugates, respectively. In many bacteria and some plants palmitoleate is derived from a palmitoyl-[acp], as shown in this pathway [PMID 9154992]. In mammals the enzyme acts only on CoA-derivatives [PMID 16443825], while in some plants and cyanobacteria the desaturase acts on fatty acids embedded within the structure of lipids [PMID 7929259] (see palmitoleate biosynthesis III (cyanobacteria)).

For an alternative pathway for the biosynthesis of palmitoleate, found in the bacterium Escherichia coli, see palmitoleate biosynthesis I (from (5Z)-dodec-5-enoate).
